Relations of Homo sapiens MCHR1 in Comparative Toxicogenomics Database, through Pathway Commons
Gene-to-gene relations here were derived automatically, often by joining two papers through a shared chemical. They need not mean that one gene acts on the other.

MCHR1 changes the state of MAPK1 [PMID 16987592]; MAPK3 [PMID 16987592].
MCHR1 has its expression controlled by PPARA [PMID 19710929].
MCHR1 is affected by Delta(9)-tetrahydrocannabinol [PMID 29691375]; Manganese [PMID 17175027]; N-Nitrosopyrrolidine [PMID 32234424]; O-methyleugenol [PMID 32234424]; Resveratrol [PMID 23557933]; aflatoxin B1 [PMID 21641981, 22100608]; all-trans-retinoic acid [PMID 21934132]; belinostat [PMID 27188386]; bis(2-ethylhexyl) phthalate [PMID 31163220]; bisphenol A [PMID 31601247]; cadmium atom [PMID 35301059]; carbamazepine [PMID 25979313]; clothianidin [PMID 31626844]; cobalt dichloride [PMID 20105288]; dioxygen [PMID 17175027, 26516004]; doxorubicin [PMID 29803840]; fonofos [PMID 22847954]; fulvestrant [PMID 31601247]; haloperidol; manganese(II) chloride [PMID 17175027]; parathion [PMID 22847954]; pirinixic acid [PMID 19710929]; pyridazines; terbufos [PMID 22847954]; trichostatin A [PMID 24935251].
MCHR1 is affected by triclosan [PMID 30510588]; valproic acid [PMID 24935251]; vanadyl sulfate [PMID 16330358]; vorinostat [PMID 27188386].